sspN-tlp
Bacillus subtilis 168, DBTBS 4.1

Genes
Genes Synonyms Direction Genome position Function COG ID
sspN
+ 1930264..1930410

 
tlp
+ 1930447..1930698

 

Operon evidence: lacZ transcriptional fusion to tlp
Reference: Cabrera-Hernandez A, et al. (1999)

Promoters

Binding factor Regulation Location Absolute position Binding seq.(cis-element) Experimental evidence
SigF Promoter -39:+3 1930210..1930251 GTATTCATGTTTACCCCTCCTTTTGAGAAACCTATCTGTTGA Cabrera-Hernandez A, et al. (1999): PE RG
SigG Promoter -40:+13 1930210..1930262 GTATTCATGTTTACCCCTCCTTTTGAGAAACCTATCTGTTGAGGAGGGATAAA Cabrera-Hernandez A, et al. (1999): PE DB OV RG

Terminator

Terminator sequence Absolute position Position from stop codon Free energy [kcal/mol] Downstream of
AAAAACCAGGGAAACCTGGTTTTTTTCTTTCTGA
     >>>>>    <<<<<
1930703..1930716
5..18
-11.0
tlp
